# naringenin
Type: natural product

Targets:
TAS2R39 [TAS2R39] (agonist; pEC50 4.5; human; PMID 24117141)
TRPM3 [TRPM3] (channel blocker; pIC50 5.2; human; PMID 23190005, 24006495)